Regulated entity: HOXB3
Type: protein
Organism: Homo sapiens
Identifier: P14651
Protein name: Homeobox protein Hox-B3

Curated causal relations that act on it:
1. HMGB1 (High mobility group protein B1) up-regulates the activity of HOXB3 by binding.
  Evidence (PMID 8890171; in vitro): We show that HMG1 interacts with proteins encoded by the HOX gene family by establishing protein-protein contacts between the HMG box domains and the HOX homeodomain. The functional role of these interactions was studied using the transcriptional activity of the human HOXD9 protein as a model. HMG1 enhances, in a dose-dependent fashion, the sequence-specific DNA binding activity in vitro, and the transcriptional activation in a co-transfection assay in vivo, of the HOXD9 protein.